BioModels BIOMD0000000399: Jenkinson2011_EGF_MAPK

Organism: Homo sapiens
Publication: PMID 21548948
Annotated as: GO:0000165, GO:0007265, Reactome REACT_9417.3, GO:0007173

This is a model described in the article:
Thermodynamically Consistent Model Calibration in Chemical Kinetics.
Garrett Jenkinson and John Goutsias, BMC Systems Biology 2011 May 6;5(1):64.; PMID:21548948.
ABSTRACT:
BACKGROUND:
The dynamics of biochemical reaction systems are constrained by the fundamental laws of thermodynamics, which impose well-defined relationships among the reaction rate constants characterizing these systems. Constructing biochemical reaction systems from experimental observations often leads to parameter values that do not satisfy the necessary thermodynamic constraints. This can result in models that are not physically realizable and may lead to inaccurate, or even erroneous, descriptions of cellular function.
RESULTS:
We introduce a thermodynamically consistent model calibration (TCMC) method that can be effectively used to provide thermodynamically feasible values for the parameters of an open biochemical reaction system. The proposed method formulates the model calibration problem as a constrained optimization problem that takes thermodynamic constraints (and, if desired, additional non-thermodynamic constraints) into account. By calculating thermodynamically feasible values for the kinetic parameters of a well-known model of the EGF/ERK signaling cascade, we demonstrate the qualitative and quantitative significance of imposing thermodynamic constraints on these parameters and the effectiveness of our method for accomplishing this important task. MATLAB software, using the Systems Biology Toolbox 2.1, can be accessed from www.cis.jhu.edu/~goutsias/CSS lab/software.html. An SBML file containing the thermodynamically feasible EGF/ERK signaling cascade model can be found in the BioModels database.
CONCLUSIONS:
TCMC is a simple and flexible method for obtaining physically plausible values for the kinetic parameters of open biochemical reaction systems. It can be effectively used to recalculate a thermodynamically consistent set of parameter values for existing thermodynamically infeasible biochemical reaction models of cellular function as well as to estimate thermodynamically feasible values for the parameters of new models. Furthermore, TCMC can provide dimensionality reduction, better estimation performance, and lower computational complexity, and can help to alleviate the problem of data overfitting.
This model is a thermodynamically feasible version of a previous model in the BioModels database,BIOMD0000000019, described in Computational modeling of the dynamics of the MAP kinase cascade activated by surface and internalized EGF receptors. Schoeberl et al (2002), PMID:11923843.
The only difference between the present model and the model listed under BIOMD0000000019 are the values of the parameters.

Compartments: extracellular volume (size 1) GO:0005615; cytoplasm (size 1) GO:0005737; endosomal volume (size 4.3e-06) GO:0005768

Species
- EGF: symbol x1; in extracellular volume; initial 4962; fixed; UniProt P01133 EGF. 4962 molecules correspond roughly to 50 ng/ml, concentration used throughout the article (MW~6045 Da, vol=1e-12l) Similarly, 496.2 molecules correspond roughly to 5 ng/ml, 49.62 molecules correspond roughly to .5 ng/ml, 12.405 molecules correspond roughly to 0.125 ng/ml, 6.2025 molecules correspond roughly to 0.0625 ng/ml
- EGFR: symbol x2; in extracellular volume; initial 50000; UniProt P00533 EGFR
- EGF-EGFR: symbol x3; in cytoplasm; initial 0; Reactome REACT_9893; UniProt P01133 EGF; UniProt P00533 EGFR
- EGF-EGFR^2: symbol x4; in cytoplasm; initial 0; Reactome REACT_9820; UniProt P01133 EGF; UniProt P00533 EGFR
- EGF-EGFR*^2: symbol x5; in cytoplasm; initial 0; KEGG C00562; UniProt P01133 EGF; UniProt P00533 EGFR
- EGFRi: symbol x6; in cytoplasm; initial 0; UniProt P00533 EGFR
- EGF-EGFR*^2-GAP-Grb2-Prot: symbol x7; in cytoplasm; initial 0; UniProt P01133 EGF; UniProt P00533 EGFR; UniProt P62993 GRB2; UniProt P20936 RASA1; GO:0030119
- EGF-EGFRi*^2: symbol x8; in cytoplasm; initial 0; UniProt P00533 EGFR; UniProt P01133 EGF
- Proti: symbol x9; in cytoplasm; initial 0; GO:0030119
- EGF-EGFRi: symbol x10; in cytoplasm; initial 0; UniProt P00533 EGFR; UniProt P01133 EGF
- EGF-EGFRi^2: symbol x11; in cytoplasm; initial 0; UniProt P01133 EGF; UniProt P00533 EGFR
- Prot: symbol x12; in cytoplasm; initial 81000; GO:0030119
- EGFideg: symbol x13; in endosomal volume; initial 0
- GAP: symbol x14; in cytoplasm; initial 12000; UniProt P20936 RASA1; InterPro IPR001936
- EGF-EGFR*^2-GAP: symbol x15; in endosomal volume; initial 0; UniProt P01133 EGF; UniProt P00533 EGFR; UniProt P20936 RASA1
- EGFi: symbol x16; in cytoplasm; initial 0; UniProt P01133 EGF
- EGF-EGFRi*^2-GAP: symbol x17; in cytoplasm; initial 0; UniProt P20936 RASA1; UniProt P00533 EGFR; UniProt P01133 EGF
- EGF-EGFRi*^2-GAP-Grb2: symbol x18; in cytoplasm; initial 0; UniProt P62993 GRB2; UniProt P20936 RASA1; UniProt P00533 EGFR; UniProt P01133 EGF
- EGF-EGFRi*^2-GAP-Grb2-Sos: symbol x19; in cytoplasm; initial 0; UniProt Q07889 SOS1; UniProt P62993 GRB2; UniProt P20936 RASA1; UniProt P00533 EGFR; UniProt P01133 EGF
- EGF-EGFRi*^2-GAP-Grb2-Sos-Ras-GDP: symbol x20; in cytoplasm; initial 0; CHEBI:17552; UniProt P01112 HRAS; UniProt Q07889 SOS1; UniProt P62993 GRB2; UniProt P20936 RASA1; UniProt P00533 EGFR; UniProt P01133 EGF
- EGF-EGFRi*^2-GAP-Grb2-Sos-Ras-GTP: symbol x21; in cytoplasm; initial 0; CHEBI:15996; UniProt P01112 HRAS; UniProt Q07889 SOS1; UniProt P62993 GRB2; UniProt P20936 RASA1; UniProt P00533 EGFR; UniProt P01133 EGF
- Grb2: symbol x22; in cytoplasm; initial 11000; UniProt P62993 GRB2
- EGF-EGFR*^2-GAP-Grb2: symbol x23; in cytoplasm; initial 0; UniProt P62993 GRB2; UniProt P20936 RASA1; UniProt P00533 EGFR; UniProt P01133 EGF
- Sos: symbol x24; in cytoplasm; initial 26300; UniProt Q07889 SOS1
- EGF-EGFR*^2-GAP-Grb2-Sos: symbol x25; in cytoplasm; initial 0; UniProt Q07889 SOS1; UniProt P62993 GRB2; UniProt P20936 RASA1; UniProt P00533 EGFR; UniProt P01133 EGF
- Ras-GDP: symbol x26; in cytoplasm; initial 72000; CHEBI:17552; UniProt P01112 HRAS
- EGF-EGFR*^2-GAP-Grb2-Sos-Ras-GDP: symbol x27; in cytoplasm; initial 0; CHEBI:17552; UniProt P01112 HRAS; UniProt Q07889 SOS1; UniProt P62993 GRB2; UniProt P20936 RASA1; UniProt P00533 EGFR; UniProt P01133 EGF
- Ras-GTP: symbol x28; in cytoplasm; initial 0; CHEBI:15996; UniProt P01112 HRAS
- EGF-EGFR*^2-GAP-Grb2-Sos-Ras-GTP: symbol x29; in cytoplasm; initial 0; CHEBI:15996; UniProt P01112 HRAS; UniProt Q07889 SOS1; UniProt P62993 GRB2; UniProt P20936 RASA1; UniProt P00533 EGFR; UniProt P01133 EGF
- Grb2-Sos: symbol x30; in cytoplasm; initial 40000; UniProt Q07889 SOS1; UniProt P62993 GRB2
- Shc: symbol x31; in cytoplasm; initial 101000; UniProt P98077 SHC2
- EGF-EGFR*^2-GAP-Shc: symbol x32; in cytoplasm; initial 0; UniProt P98077 SHC2; UniProt P20936 RASA1; UniProt P00533 EGFR; UniProt P01133 EGF
- EGF-EGFR*^2-GAP-Shc*: symbol x33; in cytoplasm; initial 0; UniProt P98077 SHC2; UniProt P20936 RASA1; UniProt P00533 EGFR; UniProt P01133 EGF
- EGF-EGFR*^2-GAP-Shc*-Grb2: symbol x34; in cytoplasm; initial 0; UniProt P62993 GRB2; UniProt P98077 SHC2; UniProt P20936 RASA1; UniProt P00533 EGFR; UniProt P01133 EGF
- EGF-EGFR*^2-GAP-Shc*-Grb2-Sos: symbol x35; in cytoplasm; initial 0; UniProt Q07889 SOS1; UniProt P62993 GRB2; UniProt P98077 SHC2; UniProt P20936 RASA1; UniProt P00533 EGFR; UniProt P01133 EGF
- EGF-EGFR*^2-GAP-Shc*-Grb2-Sos-Ras-GDP: symbol x36; in cytoplasm; initial 0; CHEBI:17552; UniProt P01112 HRAS; UniProt Q07889 SOS1; UniProt P62993 GRB2; UniProt P98077 SHC2; UniProt P20936 RASA1; UniProt P00533 EGFR; UniProt P01133 EGF
- EGF-EGFR*^2-GAP-Shc*-Grb2-Sos-Ras-GTP: symbol x37; in cytoplasm; initial 0; CHEBI:15996; UniProt P01112 HRAS; UniProt Q07889 SOS1; UniProt P62993 GRB2; UniProt P98077 SHC2; UniProt P20936 RASA1; UniProt P00533 EGFR; UniProt P01133 EGF
- Shc*-Grb2-Sos: symbol x38; in cytoplasm; initial 0; UniProt Q07889 SOS1; UniProt P62993 GRB2; UniProt P98077 SHC2
- Shc*-Grb2: symbol x39; in cytoplasm; initial 0; UniProt P62993 GRB2; UniProt P98077 SHC2
- Shc*: symbol x40; in cytoplasm; initial 0; UniProt P98077 SHC2
- Raf: symbol x41; in cytoplasm; initial 40000; UniProt P04049 RAF1
- Raf-Ras-GTP: symbol x42; in cytoplasm; initial 0; CHEBI:15996; UniProt P01112 HRAS; UniProt P04049 RAF1
- Ras-GTP*: symbol x43; in cytoplasm; initial 0; CHEBI:15996; UniProt P01112 HRAS
- Phosphotase1: symbol x44; in cytoplasm; initial 40000
- Raf*: symbol x45; in cytoplasm; initial 0; UniProt P04049 RAF1
- Raf*-P'ase: symbol x46; in cytoplasm; initial 0; UniProt P04049 RAF1
- MEK: symbol x47; in cytoplasm; initial 2.2e+07; UniProt Q02750 MAP2K1; UniProt A4QPA9
- MEK-Raf*: symbol x48; in cytoplasm; initial 0; UniProt P04049 RAF1; UniProt Q02750 MAP2K1
- MEK-P: symbol x49; in cytoplasm; initial 0; UniProt Q02750 MAP2K1; UniProt A4QPA9; KEGG C00562
- MEK-P-Raf*: symbol x50; in cytoplasm; initial 0; KEGG C00562; UniProt P04049 RAF1; UniProt Q02750 MAP2K1
- MEK-PP: symbol x51; in cytoplasm; initial 0; UniProt Q02750 MAP2K1; KEGG C00562
- MEK-PP-P'ase2: symbol x52; in cytoplasm; initial 0; KEGG C00562; UniProt Q9BZL4 PPP1R12C; UniProt Q02750 MAP2K1
- Phosphatase2: symbol x53; in cytoplasm; initial 40000
- MEK-P-P'ase2: symbol x54; in cytoplasm; initial 0; KEGG C00562; UniProt Q02750 MAP2K1; UniProt Q9BZL4 PPP1R12C
- ERK: symbol x55; in cytoplasm; initial 2.1e+07; UniProt P28482 MAPK1
- ERK-MEK-PP: symbol x56; in cytoplasm; initial 0; KEGG C00562; UniProt P28482 MAPK1; UniProt Q02750 MAP2K1
- ERK-P: symbol x57; in cytoplasm; initial 0; UniProt P28482 MAPK1; KEGG C00562
- ERK-P-MEK-PP: symbol x58; in cytoplasm; initial 0; KEGG C00562; UniProt P28482 MAPK1; UniProt Q02750 MAP2K1
- ERK-PP: symbol x59; in cytoplasm; initial 0; UniProt P28482 MAPK1; KEGG C00562
- Phosphotase3: symbol x60; in cytoplasm; initial 1e+07
- ERK-PP-P'ase3: symbol x61; in cytoplasm; initial 0; KEGG C00562; UniProt P28482 MAPK1
- ERK-P-P'ase3: symbol x62; in cytoplasm; initial 0; KEGG C00562; UniProt P28482 MAPK1
- EGF-EGFRi*^2-GAP-Shc: symbol x63; in cytoplasm; initial 0; UniProt P98077 SHC2; UniProt P20936 RASA1; UniProt P01133 EGF; UniProt P00533 EGFR
- EGF-EGFRi*^2-GAP-Shc*: symbol x64; in cytoplasm; initial 0; UniProt P98077 SHC2; UniProt P20936 RASA1; UniProt P00533 EGFR; UniProt P01133 EGF
- EGF-EGFRi*^2-GAP-Shc*-Grb2: symbol x65; in cytoplasm; initial 0; UniProt P62993 GRB2; UniProt P98077 SHC2; UniProt P20936 RASA1; UniProt P01133 EGF; UniProt P00533 EGFR
- EGF-EGFRi*^2-GAP-Shc*-Grb2-Sos: symbol x66; in cytoplasm; initial 0; UniProt Q07889 SOS1; UniProt P62993 GRB2; UniProt P98077 SHC2; UniProt P20936 RASA1; UniProt P00533 EGFR; UniProt P01133 EGF
- EGF-EGFRi*^2-GAP-Shc*-Grb2-Sos-Ras-GDP: symbol x67; in cytoplasm; initial 0; CHEBI:17552; UniProt P01112 HRAS; UniProt P62993 GRB2; UniProt Q07889 SOS1; UniProt P98077 SHC2; UniProt P20936 RASA1; UniProt P00533 EGFR; UniProt P01133 EGF
- EGF-EGFRi*^2-GAP-Shc*-Grb2-Sos-Ras-GTP: symbol x68; in cytoplasm; initial 0; CHEBI:15996; UniProt P01112 HRAS; UniProt Q07889 SOS1; UniProt P62993 GRB2; UniProt P20936 RASA1; UniProt P98077 SHC2; UniProt P00533 EGFR; UniProt P01133 EGF
- Rasi-GTP: symbol x69; in cytoplasm; initial 0; CHEBI:15996; UniProt P01112 HRAS
- Rafi-Rasi-GTP: symbol x70; in cytoplasm; initial 0; CHEBI:15996; UniProt P01112 HRAS; UniProt P04049 RAF1
- Rasi-GTP*: symbol x71; in cytoplasm; initial 0; CHEBI:15996; UniProt P01112 HRAS
- Rafi*: symbol x72; in cytoplasm; initial 0; UniProt P04049 RAF1
- Rafi*-P'ase: symbol x73; in cytoplasm; initial 0; UniProt P04049 RAF1
- MEKi-Rafi*: symbol x74; in cytoplasm; initial 0; UniProt P04049 RAF1; UniProt Q02750 MAP2K1
- MEKi-P: symbol x75; in cytoplasm; initial 0; UniProt Q02750 MAP2K1; KEGG C00562
- MEKi-P-Rafi*: symbol x76; in cytoplasm; initial 0; KEGG C00562; UniProt P04049 RAF1; UniProt Q02750 MAP2K1
- MEKi-PP: symbol x77; in cytoplasm; initial 0; UniProt Q02750 MAP2K1; KEGG C00562
- MEKi-PP-P'ase2i: symbol x78; in cytoplasm; initial 0; KEGG C00562; UniProt Q02750 MAP2K1
- MEKi-P-P'ase2i: symbol x79; in cytoplasm; initial 0; KEGG C00562; UniProt Q02750 MAP2K1
- ERKi-MEKi-PP: symbol x80; in cytoplasm; initial 0; KEGG C00562; UniProt Q02750 MAP2K1; UniProt P28482 MAPK1
- ERKi-P: symbol x81; in cytoplasm; initial 0; UniProt P28482 MAPK1; KEGG C00562
- ERKi-P-MEKi-PP: symbol x82; in cytoplasm; initial 0; KEGG C00562; UniProt P28482 MAPK1; UniProt Q02750 MAP2K1
- ERKi-PP: symbol x83; in cytoplasm; initial 0; UniProt P28482 MAPK1; KEGG C00562
- ERKi-PP-P'ase3i: symbol x84; in cytoplasm; initial 0; KEGG C00562; UniProt P28482 MAPK1
- ERKi-P-P'ase3i: symbol x85; in cytoplasm; initial 0; KEGG C00562; UniProt P28482 MAPK1
- EGFRideg: symbol x86; in cytoplasm; initial 0
- EGF-EGFRi*^2deg: symbol x87; in cytoplasm; initial 0
- EGF-EGFR*^2-GAP-Grb2-Sos-Prot: symbol x88; in cytoplasm; initial 0; UniProt P01133 EGF; UniProt P00533 EGFR; UniProt P62993 GRB2; UniProt P20936 RASA1; UniProt Q07889 SOS1; GO:0030119
- EGF-EGFR*^2-GAP-Grb2-Sos-Ras-GDP-Prot: symbol x89; in cytoplasm; initial 0; CHEBI:17552; UniProt P01133 EGF; UniProt P00533 EGFR; UniProt P20936 RASA1; UniProt P62993 GRB2; UniProt Q07889 SOS1; UniProt P01112 HRAS; GO:0030119
- EGF-EGFR*^2-GAP-Grb2-Sos-Ras-GTP-Prot: symbol x90; in cytoplasm; initial 0; CHEBI:15996; UniProt P01133 EGF; UniProt P00533 EGFR; UniProt P20936 RASA1; UniProt P62993 GRB2; UniProt Q07889 SOS1; UniProt P01112 HRAS; GO:0030119
- EGF-EGFR*^2-GAP-Shc*-Grb2-Prot: symbol x91; in cytoplasm; initial 0; UniProt P01133 EGF; UniProt P00533 EGFR; UniProt P20936 RASA1; UniProt P98077 SHC2; UniProt P62993 GRB2; GO:0030119
- EGF-EGFR*^2-GAP-Shc*-Grb2-Sos-Prot: symbol x92; in cytoplasm; initial 0; UniProt P01133 EGF; UniProt P00533 EGFR; UniProt P20936 RASA1; UniProt P98077 SHC2; UniProt P62993 GRB2; UniProt Q07889 SOS1; GO:0030119
- EGF-EGFR*^2-GAP-Shc*-Grb2-Sos-Ras-GDP-Prot: symbol x93; in cytoplasm; initial 0; CHEBI:17552; UniProt P01133 EGF; UniProt P00533 EGFR; UniProt P20936 RASA1; UniProt P98077 SHC2; UniProt P62993 GRB2; UniProt Q07889 SOS1; UniProt P01112 HRAS
- EGF-EGFR*^2-GAP-Shc*-Grb2-Sos-Ras-GTP-Prot: symbol x94; in cytoplasm; initial 0; CHEBI:15996; UniProt P01133 EGF; UniProt P00533 EGFR; UniProt P20936 RASA1; UniProt P98077 SHC2; UniProt P62993 GRB2; UniProt Q07889 SOS1; UniProt P01112 HRAS
- t_Raf*: symbol Raf_act; in cytoplasm; initial 0; fixed
- t_Ras_GTP: symbol Ras_GTP; in cytoplasm; initial 0; fixed
- t_MEK_PP: symbol MEK_PP; in cytoplasm; initial 0; fixed
- t_ERK_PP: symbol ERK_PP; in cytoplasm; initial 0; fixed
- t_SHC_P_t: symbol SHC_P_t; in cytoplasm; initial 0; fixed
- t_EGF_EGFR*: symbol EGF_EGFR_act; in cytoplasm; initial 0; fixed

Reactions
1. v1: EGF + EGFR <=> EGF-EGFR
   rate = k1 * x1 * x2 - kr1 * x3
   GO:0006461
2. v2: 2 EGF-EGFR <=> EGF-EGFR^2
   rate = k2 * x3 * x3 - kr2 * x4
   GO:0042803
3. v3: EGF-EGFR^2 <=> EGF-EGFR*^2
   rate = k3 * x4 - kr3 * x5
4. v4: EGF-EGFR*^2-GAP-Grb2 + Prot <=> EGF-EGFR*^2-GAP-Grb2-Prot
   rate = k4 * x23 * x12 - kr4 * x7
   GO:0006461
5. v5: EGF-EGFR*^2-GAP-Grb2-Prot <=> EGF-EGFRi*^2-GAP-Grb2 + Proti
   rate = k5 * x7
   GO:0043241
6. v6: EGFR <=> EGFRi
   rate = k6 * x2 - kr6 * x6
7. v7: EGF-EGFR*^2 => EGF-EGFRi*^2
   rate = k7 * x5
8. v8: EGF-EGFR*^2 + GAP <=> EGF-EGFR*^2-GAP
   rate = k8 * x5 * x14 - kr8 * x15
   GO:0006461
9. v9: EGF-EGFR*^2-GAP-Grb2 => EGF-EGFRi*^2-GAP-Grb2
   rate = k7 * x23
10. v10: EGFRi + EGFi <=> EGF-EGFRi
   rate = k10 * x6 * x16 - kr10 * x10
   GO:0006461
11. v11: 2 EGF-EGFRi <=> EGF-EGFRi^2
   rate = k2 * x10 * x10 - kr2 * x11
   GO:0042803
12. v12: EGF-EGFRi^2 <=> EGF-EGFRi*^2
   rate = k3 * x11 - kr3 * x8
13. v13: (nothing) => EGFR
   rate = k13
   GO:0032800
14. v14: EGF-EGFRi*^2 + GAP <=> EGF-EGFRi*^2-GAP
   rate = k14 * x8 * x14 - kr14 * x17
   GO:0006461
15. v15: Proti => Prot
   rate = k15 * x9
16. v16: Grb2 + EGF-EGFR*^2-GAP <=> EGF-EGFR*^2-GAP-Grb2
   rate = k16 * x22 * x15 - kr16 * x23
   GO:0006461
17. v17: Sos + EGF-EGFR*^2-GAP-Grb2 <=> EGF-EGFR*^2-GAP-Grb2-Sos
   rate = k17 * x24 * x23 - kr17 * x25
   GO:0006461
18. v18: Ras-GDP + EGF-EGFR*^2-GAP-Grb2-Sos <=> EGF-EGFR*^2-GAP-Grb2-Sos-Ras-GDP
   rate = k18 * x26 * x25 - kr18 * x27
   GO:0006461
19. v19: EGF-EGFR*^2-GAP-Grb2-Sos-Ras-GDP <=> Ras-GTP + EGF-EGFR*^2-GAP-Grb2-Sos
   rate = k19 * x27 - kr19 * x28 * x25
   GO:0043241
20. v20: EGF-EGFR*^2-GAP-Grb2-Sos + Ras-GTP* <=> EGF-EGFR*^2-GAP-Grb2-Sos-Ras-GTP
   rate = k20 * x25 * x43 - kr20 * x29
   GO:0006461
21. v21: EGF-EGFR*^2-GAP-Grb2-Sos-Ras-GTP <=> EGF-EGFR*^2-GAP-Grb2-Sos + Ras-GDP
   rate = k21 * x29 - kr21 * x25 * x26
   GO:0043241
22. v22: Shc + EGF-EGFR*^2-GAP <=> EGF-EGFR*^2-GAP-Shc
   rate = k22 * x31 * x15 - kr22 * x32
   GO:0006461
23. v23: EGF-EGFR*^2-GAP-Shc <=> EGF-EGFR*^2-GAP-Shc*
   rate = k23 * x32 - kr23 * x33
   GO:0006461
24. v24: Grb2 + EGF-EGFR*^2-GAP-Shc* <=> EGF-EGFR*^2-GAP-Shc*-Grb2
   rate = k24 * x22 * x33 - kr24 * x34
   GO:0006461
25. v25: Sos + EGF-EGFR*^2-GAP-Shc*-Grb2 <=> EGF-EGFR*^2-GAP-Shc*-Grb2-Sos
   rate = k25 * x24 * x34 - kr25 * x35
   GO:0006461
26. v26: Ras-GDP + EGF-EGFR*^2-GAP-Shc*-Grb2-Sos <=> EGF-EGFR*^2-GAP-Shc*-Grb2-Sos-Ras-GDP
   rate = k18 * x26 * x35 - kr18 * x36
   GO:0006461
27. v27: EGF-EGFR*^2-GAP-Shc*-Grb2-Sos-Ras-GDP <=> EGF-EGFR*^2-GAP-Shc*-Grb2-Sos + Ras-GTP
   rate = k19 * x36 - kr19 * x35 * x28
   GO:0043241
28. v28: Ras-GTP + Raf <=> Raf-Ras-GTP
   rate = k28 * x28 * x41 - kr28 * x42
   GO:0006461
29. v29: Raf-Ras-GTP <=> Ras-GTP* + Raf*
   rate = k29 * x42 - kr29 * x43 * x45
   GO:0043241
30. v30: EGF-EGFR*^2-GAP-Shc*-Grb2-Sos + Ras-GTP* <=> EGF-EGFR*^2-GAP-Shc*-Grb2-Sos-Ras-GTP
   rate = k20 * x35 * x43 - kr20 * x37
   GO:0006461
31. v31: EGF-EGFR*^2-GAP-Shc*-Grb2-Sos-Ras-GTP <=> EGF-EGFR*^2-GAP-Shc*-Grb2-Sos + Ras-GDP
   rate = k21 * x37 - kr21 * x35 * x26
   GO:0043241
32. v32: EGF-EGFR*^2-GAP-Shc*-Grb2-Sos <=> EGF-EGFR*^2-GAP + Shc*-Grb2-Sos
   rate = k32 * x35 - kr32 * x15 * x38
   GO:0043241
33. v33: Shc*-Grb2-Sos <=> Shc* + Grb2-Sos
   rate = k33 * x38 - kr33 * x40 * x30
   GO:0043241
34. v34: EGF-EGFR*^2-GAP-Grb2-Sos <=> EGF-EGFR*^2-GAP + Grb2-Sos
   rate = k34 * x25 - kr34 * x15 * x30
   GO:0043241
35. v35: Grb2-Sos <=> Sos + Grb2
   rate = k35 * x30 - kr35 * x24 * x22
   GO:0043241
36. v36: Shc* => Shc
   rate = Vm36 * x40 / (Km36 + x40)
37. v37: EGF-EGFR*^2-GAP-Shc* <=> EGF-EGFR*^2-GAP + Shc*
   rate = k37 * x33 - kr37 * x15 * x40
   GO:0043241
38. v38: Grb2 + Shc* <=> Shc*-Grb2
   rate = k24 * x22 * x40 - kr24 * x39
   GO:0006461
39. v39: EGF-EGFR*^2-GAP-Shc*-Grb2 <=> EGF-EGFR*^2-GAP + Shc*-Grb2
   rate = k37 * x34 - kr37 * x15 * x39
   GO:0043241
40. v40: Sos + Shc*-Grb2 <=> Shc*-Grb2-Sos
   rate = k40 * x24 * x39 - kr40 * x38
   GO:0006461
41. v41: Grb2-Sos + EGF-EGFR*^2-GAP-Shc* <=> EGF-EGFR*^2-GAP-Shc*-Grb2-Sos
   rate = k41 * x30 * x33 - kr41 * x35
   GO:0006461
42. v42: Phosphotase1 + Raf* <=> Raf*-P'ase
   rate = k42 * x44 * x45 - kr42 * x46
   GO:0006461
43. v43: Raf*-P'ase <=> Raf + Phosphotase1
   rate = k43 * x46
   GO:0006461
44. v44: MEK + Raf* <=> MEK-Raf*
   rate = k44 * x47 * x45 - kr44 * x48
   GO:0006461
45. v45: MEK-Raf* <=> MEK-P + Raf*
   rate = k45 * x48
   GO:0043241
46. v46: MEK-P + Raf* <=> MEK-P-Raf*
   rate = k44 * x49 * x45 - kr44 * x50
   GO:0006461
47. v47: MEK-P-Raf* <=> MEK-PP + Raf*
   rate = k47 * x50
   GO:0043241
48. v48: MEK-PP + Phosphatase2 <=> MEK-PP-P'ase2
   rate = k48 * x51 * x53 - kr48 * x52
   GO:0006461
49. v49: MEK-PP-P'ase2 <=> MEK-P + Phosphatase2
   rate = k49 * x52
   GO:0043241
50. v50: Phosphatase2 + MEK-P <=> MEK-P-P'ase2
   rate = k50 * x53 * x49 - kr50 * x54
   GO:0006461
51. v51: MEK-P-P'ase2 <=> MEK + Phosphatase2
   rate = k49 * x54
   GO:0043241
52. v52: ERK + MEK-PP <=> ERK-MEK-PP
   rate = k52 * x55 * x51 - kr52 * x56
   GO:0006461
53. v53: ERK-MEK-PP <=> MEK-PP + ERK-P
   rate = k53 * x56
   GO:0043241
54. v54: MEK-PP + ERK-P <=> ERK-P-MEK-PP
   rate = k52 * x51 * x57 - kr52 * x58
   GO:0006461
55. v55: ERK-P-MEK-PP <=> ERK-PP + MEK-PP
   rate = k55 * x58
   GO:0043241
56. v56: ERK-PP + Phosphotase3 <=> ERK-PP-P'ase3
   rate = k56 * x59 * x60 - kr56 * x61
   GO:0006461
57. v57: ERK-PP-P'ase3 <=> ERK-P + Phosphotase3
   rate = k57 * x61
   GO:0043241
58. v58: Phosphotase3 + ERK-P <=> ERK-P-P'ase3
   rate = k58 * x60 * x57 - kr58 * x62
   GO:0006461
59. v59: ERK-P-P'ase3 <=> ERK + Phosphotase3
   rate = k59 * x62
   GO:0043241
60. v60: EGFRi => EGFRideg
   rate = k60 * x6
   GO:0030163
61. v61: EGFi => EGFideg
   rate = k61 * x16
   GO:0030163
62. v62: EGF-EGFRi*^2 => EGF-EGFRi*^2deg
   rate = k60 * x8
   GO:0030163
63. v63: EGF-EGFRi*^2-GAP + Grb2 <=> EGF-EGFRi*^2-GAP-Grb2
   rate = k16 * x17 * x22 - kr16 * x18
   GO:0006461
64. v64: Sos + EGF-EGFRi*^2-GAP-Grb2 <=> EGF-EGFRi*^2-GAP-Grb2-Sos
   rate = k17 * x24 * x18 - kr17 * x19
   GO:0006461
65. v65: Ras-GDP + EGF-EGFRi*^2-GAP-Grb2-Sos <=> EGF-EGFRi*^2-GAP-Grb2-Sos-Ras-GDP
   rate = k18 * x26 * x19 - kr18 * x20
   GO:0006461
66. v66: EGF-EGFRi*^2-GAP-Grb2-Sos-Ras-GDP <=> Rasi-GTP + EGF-EGFRi*^2-GAP-Grb2-Sos
   rate = k19 * x20 - kr19 * x69 * x19
   GO:0043241
67. v67: Rasi-GTP* + EGF-EGFRi*^2-GAP-Grb2-Sos <=> EGF-EGFRi*^2-GAP-Grb2-Sos-Ras-GTP
   rate = k20 * x71 * x19 - kr20 * x21
   GO:0006461
68. v68: EGF-EGFRi*^2-GAP-Grb2-Sos-Ras-GTP <=> EGF-EGFRi*^2-GAP-Grb2-Sos + Ras-GDP
   rate = k21 * x21 - kr21 * x19 * x26
   GO:0043241
69. v69: Shc + EGF-EGFRi*^2-GAP <=> EGF-EGFRi*^2-GAP-Shc
   rate = k22 * x31 * x17 - kr22 * x63
   GO:0006461
70. v70: EGF-EGFRi*^2-GAP-Shc <=> EGF-EGFRi*^2-GAP-Shc*
   rate = k23 * x63 - kr23 * x64
71. v71: Grb2 + EGF-EGFRi*^2-GAP-Shc* <=> EGF-EGFRi*^2-GAP-Shc*-Grb2
   rate = k24 * x22 * x64 - kr24 * x65
   GO:0006461
72. v72: Sos + EGF-EGFRi*^2-GAP-Shc*-Grb2 <=> EGF-EGFRi*^2-GAP-Shc*-Grb2-Sos
   rate = k25 * x24 * x65 - kr25 * x66
   GO:0006461
73. v73: Ras-GDP + EGF-EGFRi*^2-GAP-Shc*-Grb2-Sos <=> EGF-EGFRi*^2-GAP-Shc*-Grb2-Sos-Ras-GDP
   rate = k18 * x26 * x66 - kr18 * x67
   GO:0006461
74. v74: EGF-EGFRi*^2-GAP-Shc*-Grb2-Sos-Ras-GDP <=> EGF-EGFRi*^2-GAP-Shc*-Grb2-Sos + Rasi-GTP
   rate = k19 * x67 - kr19 * x66 * x69
   GO:0043241
75. v75: Rasi-GTP + Raf <=> Rafi-Rasi-GTP
   rate = k28 * x69 * x41 - kr28 * x70
   GO:0006461
76. v76: Rafi-Rasi-GTP <=> Rasi-GTP* + Rafi*
   rate = k29 * x70 - kr29 * x71 * x72
   GO:0043241
77. v77: Rasi-GTP* + EGF-EGFRi*^2-GAP-Shc*-Grb2-Sos <=> EGF-EGFRi*^2-GAP-Shc*-Grb2-Sos-Ras-GTP
   rate = k20 * x71 * x66 - kr20 * x68
   GO:0006461
78. v78: EGF-EGFRi*^2-GAP-Shc*-Grb2-Sos-Ras-GTP <=> EGF-EGFRi*^2-GAP-Shc*-Grb2-Sos + Ras-GDP
   rate = k21 * x68 - kr21 * x66 * x26
   GO:0043241
79. v79: EGF-EGFRi*^2-GAP-Shc*-Grb2-Sos <=> EGF-EGFRi*^2-GAP + Shc*-Grb2-Sos
   rate = k32 * x66 - kr32 * x17 * x38
   GO:0043241
80. v80: EGF-EGFRi*^2-GAP-Grb2-Sos <=> EGF-EGFRi*^2-GAP + Grb2-Sos
   rate = k34 * x19 - kr34 * x17 * x30
   GO:0043241
81. v81: EGF-EGFRi*^2-GAP-Shc* <=> EGF-EGFRi*^2-GAP + Shc*
   rate = k37 * x64 - kr37 * x17 * x40
   GO:0043241
82. v82: EGF-EGFRi*^2-GAP-Shc*-Grb2 <=> EGF-EGFRi*^2-GAP + Shc*-Grb2
   rate = k37 * x65 - kr37 * x17 * x39
   GO:0043241
83. v83: Grb2-Sos + EGF-EGFRi*^2-GAP-Shc* <=> EGF-EGFRi*^2-GAP-Shc*-Grb2-Sos
   rate = k41 * x30 * x64 - kr41 * x66
   GO:0006461
84. v84: Phosphotase1 + Rafi* <=> Rafi*-P'ase
   rate = k42 * x44 * x72 - kr42 * x73
   GO:0006461
85. v85: Rafi*-P'ase <=> Raf + Phosphotase1
   rate = k43 * x73
   GO:0043241
86. v86: MEK + Rafi* <=> MEKi-Rafi*
   rate = k44 * x47 * x72 - kr44 * x74
   GO:0006461
87. v87: MEKi-Rafi* <=> MEKi-P + Rafi*
   rate = k45 * x74
   GO:0043241
88. v88: Rafi* + MEKi-P <=> MEKi-P-Rafi*
   rate = k44 * x72 * x75 - kr44 * x76
   GO:0006461
89. v89: MEKi-P-Rafi* <=> Rafi* + MEKi-PP
   rate = k47 * x76
   GO:0043241
90. v90: MEKi-PP + Phosphatase2 <=> MEKi-PP-P'ase2i
   rate = k48 * x77 * x53 - kr48 * x78
   GO:0006461
91. v91: MEKi-PP-P'ase2i <=> MEKi-P + Phosphatase2
   rate = k49 * x78
   GO:0043241
92. v92: Phosphatase2 + MEKi-P <=> MEKi-P-P'ase2i
   rate = k50 * x53 * x75 - kr50 * x79
   GO:0006461
93. v93: MEKi-P-P'ase2i <=> MEK + Phosphatase2
   rate = k49 * x79
   GO:0043241
94. v94: ERK + MEKi-PP <=> ERKi-MEKi-PP
   rate = k52 * x55 * x77 - kr52 * x80
   GO:0006461
95. v95: ERKi-MEKi-PP <=> ERKi-P + MEKi-PP
   rate = k53 * x80
   GO:0043241
96. v96: MEKi-PP + ERKi-P <=> ERKi-P-MEKi-PP
   rate = k52 * x77 * x81 - kr52 * x82
   GO:0006461
97. v97: ERKi-P-MEKi-PP <=> ERKi-PP + MEKi-PP
   rate = k55 * x82
   GO:0043241
98. v98: ERKi-PP + Phosphotase3 <=> ERKi-PP-P'ase3i
   rate = k56 * x83 * x60 - kr56 * x84
   GO:0006461
99. v99: ERKi-PP-P'ase3i <=> ERKi-P + Phosphotase3
   rate = k57 * x84
   GO:0043241
100. v100: Phosphotase3 + ERKi-P <=> ERKi-P-P'ase3i
   rate = k58 * x60 * x81 - kr58 * x85
   GO:0006461
101. v101: ERKi-P-P'ase3i <=> ERK + Phosphotase3
   rate = k59 * x85
   GO:0043241
102. v102: EGF-EGFR*^2-GAP <=> EGF-EGFRi*^2-GAP
   rate = k6 * x15 - kr6 * x17
103. v103: EGF-EGFR*^2-GAP-Shc <=> EGF-EGFRi*^2-GAP-Shc
   rate = k6 * x32 - kr6 * x63
104. v104: EGF-EGFR*^2-GAP-Shc* <=> EGF-EGFRi*^2-GAP-Shc*
   rate = k6 * x33 - kr6 * x64
105. v105: EGF-EGFR*^2-GAP-Grb2-Sos <=> EGF-EGFRi*^2-GAP-Grb2-Sos
   rate = k6 * x25 - kr6 * x19
106. v106: EGF-EGFR*^2-GAP-Grb2-Sos + Prot <=> EGF-EGFR*^2-GAP-Grb2-Sos-Prot
   rate = k4 * x25 * x12 - kr4 * x88
   GO:0006461
107. v107: EGF-EGFR*^2-GAP-Grb2-Sos-Prot <=> Proti + EGF-EGFRi*^2-GAP-Grb2-Sos
   rate = k5 * x88
   GO:0043241
108. v108: EGF-EGFR*^2-GAP-Grb2-Sos-Ras-GDP <=> EGF-EGFRi*^2-GAP-Grb2-Sos-Ras-GDP
   rate = k6 * x27 - kr6 * x20
109. v109: EGF-EGFR*^2-GAP-Grb2-Sos-Ras-GDP + Prot <=> EGF-EGFR*^2-GAP-Grb2-Sos-Ras-GDP-Prot
   rate = k4 * x27 * x12 - kr4 * x89
   GO:0006461
110. v110: EGF-EGFR*^2-GAP-Grb2-Sos-Ras-GDP-Prot <=> Proti + EGF-EGFRi*^2-GAP-Grb2-Sos-Ras-GDP
   rate = k5 * x89
   GO:0043241
111. v111: EGF-EGFR*^2-GAP-Grb2-Sos-Ras-GTP <=> EGF-EGFRi*^2-GAP-Grb2-Sos-Ras-GTP
   rate = k6 * x29 - kr6 * x21
112. v112: EGF-EGFR*^2-GAP-Grb2-Sos-Ras-GTP + Prot <=> EGF-EGFR*^2-GAP-Grb2-Sos-Ras-GTP-Prot
   rate = k4 * x29 * x12 - kr4 * x90
   GO:0006461
113. v113: EGF-EGFR*^2-GAP-Grb2-Sos-Ras-GTP-Prot <=> Proti + EGF-EGFRi*^2-GAP-Grb2-Sos-Ras-GTP
   rate = k5 * x90
   GO:0043241
114. v114: EGF-EGFR*^2-GAP-Shc*-Grb2 <=> EGF-EGFRi*^2-GAP-Shc*-Grb2
   rate = k6 * x34 - kr6 * x65
115. v115: EGF-EGFR*^2-GAP-Shc*-Grb2 + Prot <=> EGF-EGFR*^2-GAP-Shc*-Grb2-Prot
   rate = k4 * x34 * x12 - kr4 * x91
   GO:0006461
116. v116: EGF-EGFR*^2-GAP-Shc*-Grb2-Prot <=> Proti + EGF-EGFRi*^2-GAP-Shc*-Grb2
   rate = k5 * x91
   GO:0043241
117. v117: EGF-EGFR*^2-GAP-Shc*-Grb2-Sos <=> EGF-EGFRi*^2-GAP-Shc*-Grb2-Sos
   rate = k6 * x35 - kr6 * x66
118. v118: EGF-EGFR*^2-GAP-Shc*-Grb2-Sos + Prot <=> EGF-EGFR*^2-GAP-Shc*-Grb2-Sos-Prot
   rate = k4 * x35 * x12 - kr4 * x92
   GO:0006461
119. v119: EGF-EGFR*^2-GAP-Shc*-Grb2-Sos-Prot <=> Proti + EGF-EGFRi*^2-GAP-Shc*-Grb2-Sos
   rate = k5 * x92
   GO:0043241
120. v120: EGF-EGFR*^2-GAP-Shc*-Grb2-Sos-Ras-GDP <=> EGF-EGFRi*^2-GAP-Shc*-Grb2-Sos-Ras-GDP
   rate = k6 * x36 - kr6 * x67
121. v121: EGF-EGFR*^2-GAP-Shc*-Grb2-Sos-Ras-GDP + Prot <=> EGF-EGFR*^2-GAP-Shc*-Grb2-Sos-Ras-GDP-Prot
   rate = k4 * x36 * x12 - kr4 * x93
   GO:0006461
122. v122: EGF-EGFR*^2-GAP-Shc*-Grb2-Sos-Ras-GDP-Prot <=> Proti + EGF-EGFRi*^2-GAP-Shc*-Grb2-Sos-Ras-GDP
   rate = k5 * x93
   GO:0043241
123. v123: EGF-EGFR*^2-GAP-Shc*-Grb2-Sos-Ras-GTP <=> EGF-EGFRi*^2-GAP-Shc*-Grb2-Sos-Ras-GTP
   rate = k6 * x37 - kr6 * x68
124. v124: EGF-EGFR*^2-GAP-Shc*-Grb2-Sos-Ras-GTP + Prot <=> EGF-EGFR*^2-GAP-Shc*-Grb2-Sos-Ras-GTP-Prot
   rate = k4 * x37 * x12 - kr4 * x94
   GO:0006461
125. v125: EGF-EGFR*^2-GAP-Shc*-Grb2-Sos-Ras-GTP-Prot <=> EGF-EGFRi*^2-GAP-Shc*-Grb2-Sos-Ras-GTP + Proti
   rate = k5 * x94
   GO:0043241

Rules and equations
- Ras_GTP = x42 + x28 + x70 + x69
- MEK_PP = x51 + x77
- ERK_PP = x59 + x83
- Raf_act = x45 + x46 + x48 + x50 + x72 + x73 + x74 + x76
- SHC_P_t = x33 + x34 + x35 + x36 + x37 + x38 + x39 + x40 + x91 + x92 + x93 + x94 + x64 + x65 + x66 + x67 + x68
- EGF_EGFR_act = x5 + x7 + x15 + x23 + x25 + x27 + x29 + x32 + x33 + x34 + x35 + x36 + x37 + x88 + x89 + x90 + x91 + x92 + x93 + x94 + x8 + x11 + x17 + x18 + x19 + x20 + x21 + x63 + x64 + x65 + x66 + x67 + x68
- C = RT / (kr1 / (k1 * x1) + 1)
- k5 = {1.55 if C < 3100; 0.2 if C > 100000; otherwise C * (-1.35e-05) + 1.55}

Parameters
k1 = 0.00237252 peritempermin; kr1 = 0.114625 permin; kr2 = 0.510054 permin; k2 = 0.000480156 peritempermin; k3 = 31.7187 permin; kr3 = 2.22099 permin; k4 = 3.04729e-05 peritempermin; kr4 = 0.123083 permin; k6 = 0.000412321 permin; kr6 = 0.294324 permin; k7 = 0.00301132 permin; k8 = 0.000517411 peritempermin
kr8 = 0.905894 permin; k10 = 3803.73 peritempermin; kr10 = 171.695 permin; kr11 = 0.510054 permin; k11 = 0.000480156 peritempermin; kr12 = 2.22099 permin; k12 = 31.7187 permin; k13 = 0.454561 itemspermin; k14 = 6.37057e-07 peritempermin; kr14 = 196.648 permin; k15 = 46468.8 permin; kr16 = 0.450931 permin
k16 = 0.000402131 peritempermin; kr17 = 2.52409 permin; k17 = 0.000309921 peritempermin; kr18 = 11.1361 permin; k18 = 0.00446394 peritempermin; kr19 = 5.84737e-06 peritempermin; k19 = 349.772 permin; kr20 = 12.816 permin; k20 = 5.17656e-05 peritempermin; k21 = 0.47229 permin; kr21 = 1.71444e-05 peritempermin; k22 = 0.000144555 peritempermin
kr22 = 0.622046 permin; k23 = 420.336 permin; kr23 = 17.3932 permin; k24 = 0.00717884 peritempermin; kr24 = 563.213 permin; kr25 = 1.21813 permin; k25 = 0.000687121 peritempermin; k28 = 9.82608e-06 peritempermin; kr28 = 0.968362 permin; k29 = 931.109 permin; kr29 = 0.000109661 peritempermin; kr32 = 5.54527e-05 peritempermin
k32 = 14.1991 permin; k33 = 10.9621 permin; kr33 = 1.7886e-05 peritempermin; k34 = 0.2468 permin; kr34 = 0.000128329 peritempermin; k35 = 1.83606 permin; kr35 = 0.000386643 peritempermin; Vm36 = 615.033 itemspermin; Km36 = 7.71978e+14 items; k37 = 29.3469 permin; kr37 = 5.47704e-06 peritempermin; k40 = 7.40996e-05 peritempermin
kr40 = 2.74888 permin; kr41 = 44.6017 permin; k41 = 0.00152282 peritempermin; k42 = 0.00968817 peritempermin; kr42 = 1.8704 permin; k43 = 51.6095 permin; kr44 = 0.598519 permin; k44 = 0.00140662 peritempermin; k45 = 6340.08 permin; k47 = 1632.42 permin; kr48 = 1489.02 permin; k48 = 0.000687412 peritempermin
k49 = 10.731 permin; kr50 = 9.95494 permin; k50 = 0.000546445 peritempermin; k52 = 0.00382657 peritempermin; kr52 = 19.8528 permin; k53 = 62181.8 permin; k55 = 1120.4 permin; kr56 = 1.22963 permin; k56 = 0.00470023 peritempermin; k57 = 19.7518 permin; kr58 = 0.113817 permin; k58 = 0.000171451 peritempermin
k59 = 6.40935 permin; k60 = 0.086932 permin; k61 = 0.00649914 permin; RT (total_Receptors) = 50000 items